Organism: Homo sapiens

## Subunits
Protein artemis (DCLRE1C, UniProt Q96SD1), EC 3.1.-.-. Required for V(D)J recombination, the process by which exons encoding the antigen-binding domains of immunoglobulins and T-cell receptor proteins are assembled from individual V, (D), and J gene segments. V(D)J recombination is initiated by the lymphoid specific RAG endonuclease complex, which generates site specific DNA double strand breaks (DSBs). These DSBs present two types of DNA end structures: hairpin sealed coding ends and phosphorylated blunt signal ends. These ends are independently repaired by the non homologous end joining (NHEJ) pathway to form coding and signal joints respectively. This protein exhibits single-strand specific 5'-3' exonuclease activity in isolation and acquires endonucleolytic activity on 5' and 3' hairpins and overhangs when in a complex with PRKDC. The latter activity is required specifically for the resolution of closed hairpins prior to the formation of the coding joint. May also be required for the repair of complex DSBs induced by ionizing radiation, which require substantial end-processing prior to religation by NHEJ.
DNA-dependent protein kinase catalytic subunit (PRKDC, UniProt P78527), EC 2.7.11.1. Serine/threonine-protein kinase that acts as a molecular sensor for DNA damage. Involved in DNA nonhomologous end joining (NHEJ) required for double-strand break (DSB) repair and V(D)J recombination. Must be bound to DNA to express its catalytic properties. Promotes processing of hairpin DNA structures in V(D)J recombination by activation of the hairpin endonuclease artemis (DCLRE1C). The assembly of the DNA-PK complex at DNA ends is also required for the NHEJ ligation step. Required to protect and align broken ends of DNA. May also act as a scaffold protein to aid the localization of DNA repair proteins to the site of damage. Found at the ends of chromosomes, suggesting a further role in the maintenance of telomeric stability and the prevention of chromosomal end fusion. Also involved in modulation of transcription. Recognizes the substrate consensus sequence [ST]-Q. Phosphorylates 'Ser-139' of histone variant H2AX/H2AFX, thereby regulating DNA damage response mechanism. Phosphorylates DCLRE1C, c-Abl/ABL1, histone H1, HSPCA, c-jun/JUN, p53/TP53, PARP1, POU2F1, DHX9, SRF, XRCC1, XRCC1, XRCC4, XRCC5, XRCC6, WRN, MYC and RFA2. Can phosphorylate C1D not only in the presence of linear DNA but also in the presence of supercoiled DNA. Ability to phosphorylate TP53/p53 in the presence of supercoiled DNA is dependent on C1D

Enzyme or complex: Artemis-DNA-PK complex